Possible Homo sapiens genes, matched automatically to the figure's text: CD4, CD8A, CD8B, NLRP3, STING1, TBK1, IFNA1, CALCR, CALR, SLC6A8, GSDMD, ATP8A2, FBN2, IRF3, HMGB1

Caption: Schematic illustration of the synthesis of Mn-LDH-Ce6 (A) and the antitumor mechanism integrating nanozyme activity, sonodynamic-induced pyroptosis, and cGAS-STING pathway activation (B)
Paper: Biodegradable Mn-LDH-Ce6 potentiates cGas-STING pathway activation through sonodynamic-propelled pyroptosis for synergistic tumor immunotherapy☆. Jiaying Chang, et al. Ultrason Sonochem. 2025 Nov;122(NA). PMC12594942, S1
Pathway figure: Biodegradable Mn-LDH-Ce6 potentiates cGas-STING pathway activation through sonodynamic-propelled pyroptosis for synergistic tumor immunotherapy☆
